Organism: Mus musculus
Source: miRTarBase
Content: experimentally tested microRNA to target interactions; genes are those of the organism named

Weak evidence from HITS-CLIP, PMID 19536157 (2):
Bicd1 Irgq

Weak evidence from HITS-CLIP, PMID 21258322 (15):
Idua, Tacc1, Trim2, Klc1, Armcx6, Bcl11b, Pacsin2, Bri3bp, Lpcat2b, Mapkap1, Tifab, Nucleolin, Fbxo21, Fgd4, Dhdh

Weak evidence from HITS-CLIP, PMID 23597149 (6):
Spsb4, Pomk, Sorcs2, Itgav, Ddx19b, Angel1

Weak evidence from HITS-CLIP, PMID 25083871 (3):
Erlin2 Rnf168 Creb5

microRNA: mmu-miR-1907
